OR2T27 (olfactory receptor, family 2, subfamily T, member 27)
Signalling relations curated in SPIKE. Organism: Homo sapiens.

- Member of: Olfactory receptors-F2 (family)